Organism: Staphylococcus aureus (strain Mu50 / ATCC 700699)

Member: N-acetylmuramic acid 6-phosphate etherase, gene murQ (SAV0191), UniProt Q99X30, EC 4.2.1.126
  N-acetyl-D-muramate 6-phosphate + H2O = N-acetyl-D-glucosamine 6-phosphate + (R)-lactate [RHEA:26410]
  Evidence for the pathway: by sequence model

Pathway: N-acetylmuramate degradation (amino-sugar metabolism) in Staphylococcus aureus (strain Mu50 / ATCC 700699).
